Candidate Homo sapiens genes, from OCR of the figure and alias matching: CASP3, TRADD, JUN, AKT1, AKT2, AKT3, HSPA1A, TRAF2, HRAS, GRB2, RAF1, CCL5, SRC
Candidate Mus musculus genes, from OCR of the figure and alias matching: Mapk10, Casp3, Tradd, Jun, Rip, Akt1, Akt2, Akt3, Hspa1a, Traf2, Hras, Grb2, Raf1, Ccl5, Src

Caption: MAPK and chemokine signaling pathways are influenced by dapagliflozin. The red nodes represent the key targets, the orange nodes represent common targets of CaD and DKD targets, and the green nodes represent the other targets of these two pathways. CaD affects the phosphorylation of MAPK14 in the p38/MAPK pathway. In the JNK pathway, CaD affects the phosphorylation of MAPK8 and MAPK10 and it also indirectly affects the activation of CASP3. As for the classical MAPK signaling pathway, CaD affects the activation of GRB2, HRAS, RAF1, and the phosphorylation of MEK and ERK. The chemokine signaling pathway is closely related to the classical MAPK signaling pathway. CaD inhibits the expression of CCL5. CaD inhibits apoptosis, oxidative stress, and inflammation by inhibiting the MAPK signaling pathway and the chemokine signaling pathway, thereby exerting a therapeutic effect on DKD.
Paper: Calcium dobesilate efficiency in the treatment of diabetic kidney disease through suppressing MAPK and chemokine signaling pathways based on clinical evaluation and network pharmacology. Bingyu Du, et al. Front Pharmacol. 2022;13:850167. PMC9493050, F7
Pathway figure: Calcium dobesilate efficiency in the treatment of diabetic kidney disease through suppressing MAPK and chemokine signaling pathways based on clinical evaluation and network pharmacology
